Pathway figure: Pyruvate and octanoate metabolism in the liver
Paper: Production of hyperpolarized 13CO2 from [1-13C]pyruvate in perfused liver does reflect total anaplerosis but is not a reliable biomarker of glucose production. Karlos X. Moreno, et al. Metabolomics. 2015 Oct;11(5):1144-1156. PMC4629494, F1
Possible Homo sapiens genes, matched automatically to the figure's text: PC, CS, CIT

Caption: Pyruvate and octanoate metabolism in the liver. The metabolic pathways probed in this study. Carbons are illustrated by filled (13C) or unfilled (12C) circles as follows : 1 carbon, CO2; 2 carbons, acetyl-CoA; 3 carbons, pyruvate (Pyr) or phosphoenolpyruvate (PEP); 4 carbons, oxaloacetate (OAA); 5 carbons, α-ketoglutarate (αKG); 6 carbons, citrate (CIT); 8 carbons, octanoate (Oct). The vertical molecules are numbered from position 1 on the top. Position 1 of citrate and α-ketoglutarate is at the bottom. a shows metabolism of [1-13C]pyruvate and [2-13C]pyruvate through pyruvate carboxylase (PC) with complete randomization in the fumarate pool, and flux through pyruvate dehydrogenase (PDH). Flux through the malic enzyme is equivalent to flux through PEPCK. Flux through α-ketoglutarate dehydrogenase is neglected. Given the lengthy pathways involved and the relatively short half-life of the hyperpolarized intermediates, it is highly unlikely that HP 13CO2 could be produced from [2-13C]pyruvate, but [2-13C]pyruvate does however provide a relatively direct pathway to [3-13C]citrate. b shows metabolism of a mixture of [3-13C]pyruvate and [U-13C]octanoate. A doublet of doublets (quartet) due to J34 and J45 arising from metabolism of [U-13C]octanoate will be generated in glutamate via α-ketoglutarate. The enrichment of carbons 1 and 2 of pyruvate are realized through pyruvate cycling, which encompasses pyruvate metabolism through PC to OAA, followed by passage through PEPCK to PEP and then through pyruvate kinase (PK) to pyruvate. In these examples small amounts of unlabeled acetyl-CoA could arise from stored glycogen or triglycerides. Broad arrows refer to multi-enzymatic steps, while thin arrows refer to single-enyzmatic steps
